Ligand: PSB-10
Type: synthetic organic

Targets:
- A1 receptor [ADORA1] (antagonist, selective; pKi 5.8; human; PMID 12517430)
- A1 receptor [Adora1] (antagonist, selective; pKi 6.1; rat; PMID 12139454)
- A2A receptor [Adora2a] (antagonist, selective; pKi 5.2; rat; PMID 12139454)
- A2A receptor [ADORA2A] (antagonist, selective; pKi 5.6; human; PMID 12517430)
- A2B receptor [Adora2b] (antagonist, selective; pKi 5.7; mouse; PMID 12139454)
- A3 receptor [ADORA3] (antagonist, selective; pKi 9.4; human; PMID 12139454)